MNXR154506: reaction in the MetaNetX namespace

Reaction: Porphobilinogen + H2O = 5-aminolevulinate
Not balanced or not checked.

The same reaction in each source database:
- BiGG AH5L: H2O H2O + Porphobilinogen = 5-Amino-4-oxopentanoate
